Receptor: CD27
Organism: Homo sapiens
Protein name: CD27 antigen

Ligands in cell-cell communication lists:
CD70 (CD70 antigen): listed by Baccin 2019 (via LIANA), CellChatDB (via LIANA), CellChatDB v2, CellPhoneDB (via LIANA), CellPhoneDB v5, CellTalkDB, Cellinker (via LIANA), ConnectomeDB2025, Guide to Pharmacology (via LIANA), HPMR (via LIANA), ICELLNET (via LIANA), ICELLNET v2, Kirouac 2010 (via LIANA), LIANA consensus, LRdb, NicheNet v1, NicheNet v2, OmniPath ligrecextra, Pavlicev 2017, Qiao 2014, Ramilowski 2015, connectomeDB2020, iTALK; CD70 signalling; secreted signaling; KEGG: hsa04060; ligand-receptor; Checkpoint: TNF; plasma membrane; secreted ligand; literature supported; stimulation; checkpoint; PMID 26697006, 8120384, 8186199, 8580829, 15723067, 7479974, 9862673, 9767422, 21917027, 33961781, 34419446, 12324477
IL10 (Interleukin-10): listed by Cellinker (via LIANA), LIANA consensus
Tumor necrosis factor (ligand) superfamily, member 7 (TNFSF7 / CD70 / CD27L): listed by Kirouac 2010